Reaction: CO2 (MNXM13) + 3-Oxotetradecanoyl-[acp] (MNXM728612) + Acyl-carrier protein (MNXM740694) = Dodecanoyl-[acyl-carrier protein] (MNXM726234) + carboxyacetyl-[acyl-carrier protein] (MNXM731937)
Not balanced or not checked.

The same reaction in each source database:
- KEGG: Dodecanoyl-[acyl-carrier protein] + Malonyl-[acyl-carrier protein] <=> 3-Oxotetradecanoyl-[acp] + CO2 + Acyl-carrier protein

Names: dodecanoyl-[acyl-carrier-protein]:malonyl-[acyl-carrier-protein] C-acyltransferase (decarboxylating); beta-ketoacyl-[acyl-carrier-protein] synthase II; beta-ketoacyl-[acyl-carrier-protein] synthase I; fatty-acid synthase system; fatty-acyl-CoA synthase system
EC numbers: 2.3.1.179 (beta-ketoacyl-[acyl-carrier-protein] synthase II); 2.3.1.41 (beta-ketoacyl-[acyl-carrier-protein] synthase I); 2.3.1.85 (fatty-acid synthase system); 2.3.1.86 (fatty-acyl-CoA synthase system)
Source identifiers: KEGG R04726
MetaNetX MNXR148950
